Regulation of cholesterol biosynthesis by MARCH6 via SQLE degradation (Human)
GO-CAM causal activity model. Organism: Homo sapiens.

Steps, upstream to downstream:
1. ubiquitin protein ligase activity, enabled by MARCHF6 [PMID 24449766]
   input: SQLE [PMID 32755570]
   occurs in: endoplasmic reticulum membrane [PMID 15673284]
   part of: proteasome-mediated ubiquitin-dependent protein catabolic process (part of negative regulation of cholesterol biosynthetic process) [PMID 24449766]
   small-molecule activator (+): cholesterol
   directly negatively regulates (-) step 2 (SQLE squalene monooxygenase activity) [PMID 24449766]

2. squalene monooxygenase activity, enabled by SQLE [PMID 30626872]
   squalene => (S)-2,3-epoxysqualene [PMID 30626872]
   occurs in: endoplasmic reticulum membrane [PMID 26434806]
   part of: cholesterol biosynthetic process [PMID 30626872]

3. lanosterol synthase activity, enabled by LSS [PMID 26200341]
   (S)-2,3-epoxysqualene => lanosterol [PMID 26200341]
   occurs in: endoplasmic reticulum membrane [PMID 30401459]
   part of: cholesterol biosynthetic process [GO_REF:0000033]

Gene products: LSS, MARCHF6, SQLE